Porphyrin_metabolism ( Porphyrin metabolism )

Organism: Homo sapiens
Source: INOH (Pathway Commons 12) MI0030533; GO: porphyrin-containing compound metabolic process (GO:0006778), chlorophyll metabolic process (GO:0015994)

Steps, following the curated links (steps without a link are placed after those that make their inputs):

Reaction 1: Lyase process
2 5-Amino-4-oxo-pentanoic acid → Porphobilinogen + 2 H2O
Compartment: cell
Catalyst: ALAD
Where:
  5-Amino-4-oxo-pentanoic acid = 5-aminolevulinic acid
Followed by: step 2

Reaction 2: Transference
4 Porphobilinogen + H2O → Hydroxy-methylbilane + 4 NH3
Compartment: cell
Catalyst: HMBS
Where:
  Hydroxy-methylbilane = preuroporphyrinogen
Followed by: step 3

Reaction 3: Lyase process
Hydroxy-methylbilane → H2O + Uroporphyrinogen III
Compartment: cell
Catalyst: UROS
Followed by: step 4

Reaction 4: Lyase process
Uroporphyrinogen III → 4 CO2 + Coproporphyrinogen III
Compartment: cell
Catalyst: UROD
Followed by: step 5

Reaction 5: Oxidation/reduction
Coproporphyrinogen III → 2 CO2 + Protoporphyrinogen IX
Compartment: cell
Catalyst: CPOX
Where:
  Protoporphyrinogen IX = protoporphyrinogen
Followed by: step 6

Reaction 6: Oxidation/reduction
1.5 O2 + Protoporphyrinogen IX → Protoporphyrin IX + 3 H2O
Compartment: cell
Catalyst: PPOX
Where:
  Protoporphyrin IX = protoporphyrin
Followed by: step 7

Reaction 7: Lyase process
Protoporphyrin IX + Iron → Protoheme + 2 H+
Compartment: cell
Catalyst: FECH
Where:
  Iron = iron atom

Reaction 8: Lyase process
Uroporphyrinogen I → 4 CO2 + Coproporphyrinogen I
Compartment: cell
Catalyst: UROD

Genes (7): ALAD, CPOX, FECH, HMBS, PPOX, UROD, UROS